Type: synthetic organic

Targets:
- GluA1 [GRIA1] (allosteric modulator, positive, non-selective; human)
- GluA2 [GRIA2] (allosteric modulator, positive, non-selective; human)
- GluA3 [GRIA3] (allosteric modulator, positive, non-selective; human)
- GluA4 [GRIA4] (allosteric modulator, positive, non-selective; human)

Ligand: IDRA-21